ZNF331 (zinc finger protein 331)
Signalling relations curated in SPIKE. Organism: Homo sapiens.

Interacts with: ZNF212 (Y2H) [PMID 18255255]; FHL2 (Y2H) [PMID 18255255]